thyroid hormone metabolism I (via deiodination)

Organisms with evidence: Homo sapiens, Rattus norvegicus, Mus musculus
Source: MetaCyc
The source copy stores no step order; order and directions below are inferred from shared metabolites.

Identifier: PWY-6260
Pathway class: Thyroid Hormone Metabolism
Expected taxonomic range: Vertebrata
Key reactions: L-thyroxine 5-deiodinase; L-thyroxine 5'-deiodinase

Steps:
1. L-thyroxine + a reduced unknown electron carrier => 3,3',5'-triiodo-L-thyronine + iodide + an oxidized unknown electron carrier + H+ (EC 1.21.99.3; 1.97.1.11-RXN)
   enzyme: L-thyroxine 5-deiodinase [Homo sapiens], encoded by DIO3 (P55073); cofactors: L-selenocysteine, selenide
   enzyme: L-thyroxine 5-deiodinase [Rattus norvegicus], encoded by Dio1 (P24389)
2. 3,3',5'-triiodo-L-thyronine + a reduced unknown electron carrier => 3,3'-diiodothyronine + iodide + an oxidized unknown electron carrier + H+ (EC 1.21.99.4; RXN-10604)
   enzyme: 3,3',5'-triiodo-L-thyronine 5'-deiodinase [Rattus norvegicus], encoded by Dio1 (P24389); cofactors: selenide, L-selenocysteine
   enzyme: 3,3',5'-triiodo-L-thyronine 5'-deiodinase [Homo sapiens], encoded by DIO2 (Q92813)
3. L-thyroxine + a reduced unknown electron carrier => 3,5,3'-triiodo-L-thyronine + iodide + an oxidized unknown electron carrier + H+ (EC 1.21.99.4; THYROXINE-DEIODINASE-RXN)
   enzyme: L-thyroxine 5'-deiodinase [Rattus norvegicus], encoded by Dio1 (P24389); cofactors: selenide, L-selenocysteine; inhibited by propylthiouracil (irreversible)
   enzyme: L-thyroxine 5'-deiodinase [Homo sapiens], encoded by DIO2 (Q92813); cofactors: selenide, L-selenocysteine
4. 3,5,3'-triiodo-L-thyronine + a reduced unknown electron carrier => 3,3'-diiodothyronine + iodide + an oxidized unknown electron carrier + H+ (EC 1.21.99.3; RXN-10605)
   enzyme: 3,5,3'-triiodo-L-thyronine 5-deiodinase [Homo sapiens], encoded by DIO3 (P55073); cofactors: L-selenocysteine, selenide
   enzyme: 3,5,3'-triodo-L-thyronine 5-deiodinase [Mus musculus], encoded by Dio1 (Q61153)
5. 3,3'-diiodothyronine + a reduced unknown electron carrier => 3-monoiodothyronine + an oxidized unknown electron carrier + iodide + H+ (RXN-12030)
   enzyme: 3,3'-diiodothyronine 3'-deiodinase [Mus musculus], encoded by Dio1 (Q61153)
   follows step 2
6. 3,5,3'-triiodo-L-thyronine + a reduced unknown electron carrier => 3,5-diiodothyronine + an oxidized unknown electron carrier + iodide + H+ (RXN-12034)
   enzyme: 3,5,3'-triiodo-L-thyronine 3'-deiodinase, gene not recorded
   follows step 3
7. 3,5-diiodothyronine + a reduced unknown electron carrier => 3-monoiodothyronine + an oxidized unknown electron carrier + iodide + H+ (EC 1.21.99.3; RXN-12035)
   enzyme: 3,5-diiodothyronine 5-deiodinase [Homo sapiens], encoded by DIO3 (P55073)
   enzyme: 3,5-diiodothyronine 5-deiodinase [Mus musculus], encoded by Dio1 (Q61153)
8. 3-monoiodothyronine + a reduced unknown electron carrier => L-thyronine + an oxidized unknown electron carrier + iodide + H+ (RXN-12031)
   enzyme: 3-momoiodothyronine 3-deiodinase [Homo sapiens], encoded by DIO3 (P55073)
   follows step 5
9. 3,3'-diiodothyronine + a reduced unknown electron carrier => 3'-monoiodothyronine + an oxidized unknown electron carrier + iodide + H+ (RXN-12032)
   enzyme: 3,3'-diiodothyronine 3-deiodinase [Homo sapiens], encoded by DIO3 (P55073)
   follows step 2, 4
10. 3,3',5'-triiodo-L-thyronine + a reduced unknown electron carrier => 3',5'-diiodothyronine + an oxidized unknown electron carrier + iodide + H+ (RXN-12036)
   enzyme: 3,3',5'-triiodo-L-thyronine 3-deiodinase [Homo sapiens], encoded by DIO3 (P55073)
   follows step 1
11. 3',5'-diiodothyronine + a reduced unknown electron carrier => 3'-monoiodothyronine + an oxidized unknown electron carrier + iodide + H+ (EC 1.21.99.4; RXN-12037)
   enzyme: 3',5'-diiodothyronine 5'-deiodinase [Homo sapiens], encoded by DIO2 (Q92813)
   enzyme: 3',5'-diiodothyronine 5'-deiodinase [Rattus norvegicus], encoded by Dio1 (P24389); inhibited by 3,5,3'-triiodo-L-thyronine (competitive)
12. 3'-monoiodothyronine + a reduced unknown electron carrier => L-thyronine + an oxidized unknown electron carrier + iodide + H+ (RXN-12033)
   enzyme: 3'-momoiodothyronine 3'-deiodinase, gene not recorded
   follows step 9

Genes (3): DIO3, Dio1, DIO2
